Compound: 2-Amino-4,5-dihydroxy-6-oxo-7-(phosphooxy)heptanoate
KEGG compound C20644
Also called: 2-Amino-4,5-dihydroxy-6-oxo-7-(phosphonooxy)heptanoate; 2-Amino-4,5-dihydroxy-6-oxo-7-(phosphonooxy)heptanoic acid; 2-Amino-4,5-dihydroxy-6-one-heptanoic acid-7-phosphate

Properties:
Formula: C7H14NO9P
Exact mass: 287.0406
Mol weight: 287.16

Reactions:
2-Amino-4,5-dihydroxy-6-oxo-7-(phosphooxy)heptanoate <=> 3-Amino-4-hydroxybenzoate + Orthophosphate + 2 H2O (R10469, EC 4.1.99.20)
2-Amino-4,5-dihydroxy-6-oxo-7-(phosphooxy)heptanoate <=> Glycerone phosphate + L-Aspartate 4-semialdehyde (R10673, EC 4.1.2.56)

Pathways:
Biosynthesis of various other secondary metabolites (map00997)
Metabolic pathways (map01100)
Biosynthesis of secondary metabolites (map01110)

Modules:
Grixazone biosynthesis, aspartate 4-semialdehyde => grixazone B (M00905)

Cross-references:
PubChem: 172232368
